GSTA2 (Homo sapiens): relations recorded in Comparative Toxicogenomics Database
Pathway Commons computed the links between genes from records about chemicals. Many just mean that two genes share a chemical or a treatment in the cited papers.

GSTA2 catalyses a step that follows the step catalysed by ABCC1 [PMID 9084911, 9877184, 12485947, 12504668, 15498506, 15561710 and 3 more]; ABCG2 [PMID 9084911, 9877184, 15946636, 20332504]; AKR1C3 [PMID 9084911, 20036328]; AKR7A2 [PMID 9084911, 9877184, 15946636, 22001351]; ATP7B [PMID 9084911, 9877184, 15946636, 24368744]; BMI1 [PMID 9084911, 9877184, 15946636, 21445297]; CXCL8 [PMID 9084911, 9877184, 15946636, 28238931]; CYP17A1 [PMID 14522586, 15077012, 15555913, 15562394, 15640159, 16030167 and 1 more]; CYP1A1 [PMID 9084911, 9877184, 15946636, 28478157, 31629065, 35395335]; CYP1A2 [PMID 9084911, 9877184, 15946636, 28478157, 31102647, 31629065]; CYP1B1 [PMID 28478157, 31629065]; CYP2A13 [PMID 28478157, 31629065]; CYP2A6 [PMID 28478157, 31629065]; CYP2B6 [PMID 28478157, 31629065]; CYP2C18 [PMID 28478157, 31629065]; CYP2C19 [PMID 9084911, 9877184, 15946636, 28478157, 31102647, 31629065]; CYP2C8 [PMID 15155557, 17286541, 28478157, 31629065]; CYP2D6 [PMID 9084911, 9877184, 15946636, 28478157, 31102647, 31629065]; CYP2E1 [PMID 9084911, 9877184, 10573527, 15946636, 28478157, 31629065]; CYP3A4 [PMID 9084911, 9877184, 15946636, 25451576, 27485346, 28478157 and 2 more]; CYP3A5 [PMID 9084911, 9877184, 15946636, 26302866, 28478157, 31629065]; CYP3A7 [PMID 28478157, 31629065]; EPO [PMID 9084911, 9877184, 15946636, 22013135]; GCLC [PMID 9084911, 9877184, 12504668, 15946636, 17724089, 18556457 and 2 more]; GCLM [PMID 9084911, 9877184, 15946636, 17724089, 32715377].
GSTA2 catalyses a step that follows the step catalysed by GSK3B [PMID 9084911, 9877184, 15946636, 25246272]; GSTA1 [PMID 9084911, 9877184, 15077012, 15946636, 16890185, 23650189]; GSTA3 [PMID 15077012, 18426392, 23650189]; GSTM1 [PMID 9084911, 9877184, 15946636, 21925487, 25420021]; HMOX1 [PMID 9084911, 9877184, 15602829, 15946636]; HSD17B2 [PMID 15077012, 16054388]; HSD3B1 [PMID 15077012, 16054388]; IL1B [PMID 9084911, 9877184, 10802230, 15946636]; INS [PMID 9084911, 9877184, 15946636, 26739624]; KLF4 [PMID 9084911, 9877184, 15946636, 21833590]; MPO [PMID 9084911, 9877184, 15946636, 31288001]; MYC [PMID 9084911, 9877184, 12226097, 15946636]; NFE2L2 [PMID 9084911, 9877184, 11287661, 15946636, 19608619, 20124447 and 5 more]; NNMT [PMID 9084911, 9877184, 15946636, 31909875]; NQO1 [PMID 9084911, 9877184, 15946636, 19608619, 21034357]; PARK7 [PMID 9084911, 9877184, 15946636, 18331584]; PDGFRB [PMID 9084911, 9877184, 15946636, 29857117]; PON1 [PMID 9084911, 9877184, 15946636, 20079818]; PON3 [PMID 9084911, 9877184, 15946636, 20079818]; PTMA [PMID 9084911, 9877184, 15946636, 19442654]; RFK [PMID 9084911, 9877184, 15946636, 21308351]; SLC39A2 [PMID 9084911, 9877184, 15946636, 18385089]; SLCO1B1 [PMID 9084911, 9877184, 15946636, 16479312]; SNCA [PMID 9084911, 9877184, 15946636, 27026137, 27424009]; SOD2 [PMID 9084911, 9877184, 15130278, 15946636].
GSTA2 catalyses a step that follows the step catalysed by TGFB1 [PMID 9084911, 9877184, 11260395, 14732287, 15946636, 34769192]; TNF [PMID 9084911, 9535218, 9877184, 10802230, 15077012, 15946636 and 3 more]; TP53 [PMID 9084911, 9877184, 12967322, 15946636]; TYR [PMID 9084911, 9877184, 15946636, 20685355].
GSTA2 controls consumption of 1-chloro-2,4-dinitrobenzene [PMID 3138230, 8182750, 8203914, 8331657, 8431482, 9551553 and 18 more]; 4-nitrophenol [PMID 15077012]; androst-4-ene-3,17-dione [PMID 15077012]; azathioprine [PMID 6989049, 16717136, 18155239, 20434437, 22444596, 24974183 and 1 more]; cumene hydroperoxide [PMID 3138230, 15077012, 15128049]; glutathione [PMID 9084911, 9877184, 15946636]; mefenamic acid [PMID 25372302]; prostaglandin A2 [PMID 9084911]; prostaglandin J2 [PMID 9084911]; tert-butyl hydroperoxide [PMID 3138230, 15128049].
GSTA2 controls production of prostaglandin [PMID 15077012].
GSTA2 has its expression controlled by BMP4 [PMID 34480604]; EGF [PMID 34480604]; FGF1 [PMID 34480604]; FGF2 [PMID 34480604]; FGF9 [PMID 34480604]; HGF [PMID 34480604]; IL1B [PMID 15382119]; INHBA [PMID 34480604]; INS [PMID 28628672]; WNT3A [PMID 34480604].
GSTA2 is affected by 2,3,7,8-tetrachlorodibenzodioxine [PMID 18061397]; 3-isobutyl-1-methyl-7H-xanthine [PMID 28628672]; 8-Br-cAMP [PMID 22079614]; Aroclor 1254 [PMID 11163329, 17851650, 18178546, 34265337]; CGP 52608 [PMID 28238834]; CHIR 99021 [PMID 34480604]; KT 5720 [PMID 26049102]; L-ascorbic acid [PMID 34480604]; L-ascorbic acid 2-phosphate [PMID 34480604]; N(alpha)-methyl-L-tryptophan [PMID 31054353]; N,N-diethyl-m-toluamide [PMID 27091632]; N-Nitrosopyrrolidine [PMID 32234424]; N-benzyloxycarbonyl-L-leucyl-L-leucyl-L-leucinal [PMID 12446695, 20061341]; N-nitrosodiethylamine [PMID 21527772, 24535843]; Nonylphenol [PMID 16054331]; XAV939 [PMID 34480604]; aflatoxin B1 [PMID 19770486, 21641981, 22100608, 27153756, 30849473]; alternariol [PMID 23154127]; amiodarone [PMID 36586010]; arotinoid acid [PMID 34480604]; azaspiracid [PMID 28939011]; benzo[a]pyrene [PMID 15297030, 18061397, 19770486, 21569818, 21715664, 22935520 and 6 more]; bilirubin IXalpha [PMID 15382119]; bis(2-ethylhexyl) phthalate [PMID 28412506]; bisphenol A [PMID 25181051, 30903817].
GSTA2 is affected by bisphenol F [PMID 28628672]; bucladesine [PMID 26049102]; butanal [PMID 26079696]; cetrorelix [PMID 18160741]; cisplatin [PMID 21791302]; copper(II) sulfate [PMID 19549813]; cortisol [PMID 34480604]; cylindrospermopsin [PMID 23726867]; dexamethasone [PMID 28628672]; djalonensone [PMID 23154127]; fipronil [PMID 27091632]; indometacin [PMID 28628672]; iprodione [PMID 16696176]; isoimperatorin [PMID 16829687]; ketoconazole [PMID 16608920]; lactacystin [PMID 12446695]; leflunomide [PMID 28988120]; mechlorethamine [PMID 15778998]; menadione [PMID 20044591]; methotrexate [PMID 17400583]; methylisothiazolinone [PMID 31629900]; panobinostat [PMID 21791302]; perfluorononanoic acid [PMID 32588087]; perfluorooctane-1-sulfonic acid [PMID 33772556]; perfluorooctanoic acid [PMID 16221955, 33772556].
GSTA2 is affected by phenobarbital [PMID 10476907, 16940010, 19084549]; polycyclic arene [PMID 22579512]; reactive oxygen species [PMID 25800948]; silicon dioxide [PMID 25895662]; testosterone enanthate [PMID 18160741]; urethane [PMID 28818685]; valproic acid [PMID 29501571].
GSTA2 is in a complex with RORA.